Organism: Mus musculus

Receptors in cell-cell communication lists:
Efna2 (Ephrin-A2): listed by Baccin 2020, ConnectomeDB2025, OmniPath ligrecextra; most lists have ligand and receptor the other way round; membrane ligand; curators' verdict: not expressed; PMID 22568954
Efna3 (Ephrin-A3): listed by Baccin 2020, ConnectomeDB2025, OmniPath ligrecextra; most lists have ligand and receptor the other way round; inferred from the human pair; membrane ligand; curators' verdict: not expressed; PMID 22568954
Efna4 (Ephrin-A4): listed by Baccin 2020, ConnectomeDB2025, OmniPath ligrecextra; most lists have ligand and receptor the other way round; membrane ligand; curators' verdict: not expressed; PMID 22568954, 10515610
Efna5 (Ephrin-A5): listed by Baccin 2020, ConnectomeDB2025, OmniPath ligrecextra; most lists have ligand and receptor the other way round; inferred from the human pair; membrane ligand; curators' verdict: not expressed; PMID 22568954, 11416136, 9330863
Efna1 (Ephrin-A1): listed by ConnectomeDB2025; most lists have ligand and receptor the other way round; PMID 22568954

Ligand: Epha8
Protein name: Ephrin type-A receptor 8